EC 3.2.1.4: cellulase (BRENDA) (part 32 of 49)
Reaction: endohydrolysis of (1->4)-beta-D-glucosidic linkages in cellulose, lichenin and cereal beta-D-glucans

pH optimum (continued):
- 5 (assay at); Coptotermes formosanus, Trichoderma reesei, Trichoderma harzianum, Pyrococcus horikoshii, Pyrococcus furiosus, Aspergillus niger, Thermothelomyces heterothallicus, Thermothelomyces thermophilus, Neurospora crassa, Aspergillus sp., Penicillium sp., Exophiala sp., Phanerodontia chrysosporium, Cladosporium sp., Alternaria sp., Aureobasidium sp., Chloridium sp., Trichoderma sp., Phoma sp., Postia placenta, Bipolaris sp., Epicoccum sp., Dothideomycetes sp., Microdochium sp., Nigrospora sp., Arthrinium sp., Cephalosporium sp., Sporothrix sp., Minimidochium sp. TMS-2011, Cordyceps sp., Thermoascus aurantiacus, Lysobacter enzymogenes, Trichoderma asperellum, Thermobia domestica, Ctenolepisma longicaudatum [Zhang 2009, Du 2010, Jones 2009, Colussi 2010, Kishishita 2015, van den Brink 2013, Shrestha 2015, Shepherd 1981, Saraihom 2016, Loc 2016, Pothula 2019]
- 5 (carboxymethycellulase activity); Humicola insolens [Hayashida 1980]
- 5 (carboxymethyl cellulose); Bacillus sp. (in: Bacteria), Geobacillus sp. [Rastogi 2010]
- 5 (cellulase activity); Lysobacter sp. [Ogura 2006]
- 5 (chimeric mutant CtGH1-CtGH5 F194A); Acetivibrio thermocellus [Nath 2019]
- 5 (endoglucanase I and III); Trichoderma viride [Voragen 1988]
- 5 (enzymatic assay at); Trichoderma reesei [Bommarius 2008]
- 5 (for CTendo7's xylanase activity and endoglucanase activity); Thermochaetoides thermophila [Hua 2018]
- 5 (for mutants M44-11, S75, and S78); Bacillus subtilis [Lin 2009]
- 5 (free enzyme); Trichoderma reesei [Busto 1998]
- 5 (hydrolysis of carboxymethylcellulose, enzyme RCE1); Rhizopus arrhizus [Murashima 2002]
- 5 (native protein); Sclerotinia sclerotiorum [Chahed 2018]
- 5 (recombinant enzyme); Aspergillus glaucus, Volvariella volvacea [Li 2018a, Li 2018c]
- 5 (recombinant wild-type enzyme); Stegonsporium opalus [Zheng 2018]
- 5 (wild-type cellulase Xf818); Xylella fastidiosa [Wulff 2006]
- 5-5.3; Talaromyces funiculosus [Sahasrabudhe 1987]
- 5-6; Bacillus subtilis, Syncephalastrum racemosum [Robson 1989, Wonganu 2008]
- 5-6 (acid cellulases); Phaseolus vulgaris [Durbin 1988]
- 5-6.5; Bacillus sp. (in: Bacteria) [Mawadza 2000]
- 5-7 (wild-type and mutant enzymes C106A/C159A/C372A/C412A, C106A/C159A and C372A/C412A); Pyrococcus horikoshii [Kang 2007a]
- 5-8; Bacillus pumilus [Lima 2005]
- 5.1 (membrane-bound cellulase); Phaseolus vulgaris [Durbin 1988]
- 5.2; Acetivibrio thermocellus, Catharanthus roseus [Ng 1988, Sanwal 1999]
- 5.2 (assay at); Aspergillus oryzae [Begum 2009]
- 5.2 (recombinant His-tagged cellulase Xf818his); Xylella fastidiosa [Wulff 2006]
- 5.2-5.5; Trichoderma reesei [Balsan 2012]
- 5.3 (avicelase activity); Humicola insolens [Hayashida 1980]
- 5.3 (enzymatically active domain); Fibrobacter succinogenes [Malburg 1997]
- 5.4; Dictyoglomus turgidum [Fusco 2018]
- 5.4 (immobilized enzyme); Trichoderma reesei [Busto 1998]
- 5.5; Bacillus subtilis, Psacothea hilaris, Chrysosporium lucknowense, Trichoderma koningii, Trichocladium griseum, Trichoderma citrinoviride, Euphausia pacifica, Thermosipho sp. LD-2008, uncultured bacterium, Xanthomonas sp. EC102, Mycothermus thermophilus, Thermothelomyces thermophilus, Paenibacillus sp. X4, Cellulomonas fimi, Fervidobacterium nodosum [Robson 1989, Au 1987, Sugimura 2003, Bukhtojarov 2004a, Sandgren 2005, Tsuji 2012, Dipasquale 2014, Leis 2015, Woo 2014, Meleiro 2017, de Cassia Pereira 2015, Lee 2018, Saxena 2018, Mohammad 2019]
- 5.5 (assay at); Thermobifida fusca, Reticulitermes speratus, Pyrococcus horikoshii [Li 2008a, Ni 2010, Kim 2011a, Kim 2010a, Kim 2011b]
- 5.5 (catalytic domain); Streptomyces rochei [Irdani 1996]
- 5.5 (catalytic domain of endoglucanase G); Fibrobacter succinogenes [Iyo 1996]
- 5.5 (endo-beta-1,4-glucanase 1); Cherax destructor [Allardyce 2008]
- 5.5 (endoglucanase IV); Trichoderma viride [Voragen 1988]
- 5.5 (endoglucanase Y); Dickeya chrysanthemi [Robson 1989]
- 5.5 (enzyme from strain NIAB442); Cellulomonas biazotea [Rajoka 2004]
- 5.5 (hydrolysis of filter paper); Aspergillus terreus [Garg 1982]
- 5.5 (mutant CtGH5 F194A); Acetivibrio thermocellus [Nath 2019]
- 5.5 (reaction with carboxymethyl cellulose); Orpinomyces joyonii [Ye 2001]
- 5.5 (recombinant enzyme); Ruminiclostridium josui, Pseudoalteromonas sp. DY3 [Fujino 1991, Basit 2018]
- 5.5 (substrate: carboxymethyl cellulose, endo-beta-1,4-glucanase EG45); Ampullaria crossean [Li 2005]
- 5.5 (substrate: o-nitrophenyl beta-cellobioside); Trichoderma reesei [Sandgren 2005]
- 5.5-5.8; Rasamsonia emersonii [Coughlan 1988b]
- 5.5-5.8 (endocellulases I, endocellulases II, endocellulases III, endocellulases IV, substrate: carboxymethyl cellulose, 60°C); Rasamsonia emersonii [Moloney 1985]
- 5.5-6; Chrysosporium lucknowense [Bukhtojarov 2004b]
- 5.5-6 (optimal pH for wild-type enzyme and mutant enzymes E201Q, E342Q, and D385N); Pyrococcus horikoshii [Kang 2007b]
- 5.5-6.5 (enzyme form EGA); Acetivibrio thermocellus [Robson 1989]
- 5.5-7.5 (cellulase II); Sporocytophaga myxococcoides [Goksoyr 1988, Goksoyr 1980]
- 5.6 (assay at); Pyrococcus horikoshii [Ando 2002, Datta 2010]
- 5.6-5.8; Bacillus subtilis [Aa 1994]
- 5.7 (carboxymethylcellulose-degrading activity); Ruminococcus albus [Watanabe 1992]
- 5.8; Trichoderma reesei, Bursaphelenchus xylophilus [Sprey 1992, Shibuya 2008]
- 5.8 (assay at); Bacillus subtilis [Wang 2009a]
- 5.8 (isoform cellobiohydrolase I); Thermochaetoides thermophila [Ganju 1989]
- 5.8-6.2; Thermochaetoides thermophila [Ganju 1990]
- 6; Acetivibrio thermocellus, Phytophthora infestans, Reticulitermes speratus, Clostridium cellulovorans, Apriona germari, Pseudomonas putida, Talaromyces pinophilus, Bacillus subtilis, Streptomyces ruber, Pyrococcus furiosus, Trichoderma reesei, Bacillus pumilus, Paenibacillus barcinonensis, Actinomyces sp. 40, Klebsiella pneumoniae, Neurospora crassa, Mycothermus thermophilus, Nilaparvata lugens, uncultured archaeon, Cellulomonas fimi, uncultured bacterium [Beguin 1988, Bodenmann 1984, Watanabe 1997, Arai 2006, Wei 2006, Hilterhaus 2008, Prasetyo 2010, Yang 2010, El-Sersy 2010, Bauer 1999, Kupski 2014, Balasubramanian 2014, Asha 2012, Kim 2016a, Ma 2015, Kadowaki 2015, Arifoglu 2000, Ji 2017, Suleiman 2019, Saxena 2018, Zhao 2021]
- 6 (activity with phosphoric acid-swollen cellulose); Ruminiclostridium cellulolyticum [Gaudin 2000]
- 6 (assay at); Melanocarpus albomyces, Pyrococcus horikoshii, Geobacillus thermodenitrificans, uncultured bacterium [Szijarto 2008, Ito 2009, Daas 2018, Schroeder 2018]
- 6 (at 70°C); Melanocarpus albomyces, Thermotoga petrophila [Miettinen-Oinonen 2004b, Ul Haq 2015]
- 6 (endoglucanase E1 and E2); Thermobifida fusca [Robson 1989]
- 6 (endoglucanase IV); Neurospora crassa [Yazdi 1990]
- 6 (enzyme MgCel6A exhibits maximum activity at 85°C and pH 5.0 on carboxymethyl cellulose (CMC), but in prolonged incubations with the industrial substrate, the highest yields are obtained at 60°C, pH 6.0); uncultured bacterium [Jensen 2018]
- 6 (enzyme form EGC and EGD); Acetivibrio thermocellus [Robson 1989]
- 6 (for the carboxymethyl cellulase activity); Staphylotrichum coccosporum [Koga 2008]
- 6 (hydrolysis of carboxymethylcellulose); Acetivibrio thermocellus [Joliff 1986]
- 6 (hydrolysis of carboxymethylcellulose, enzyme RCE2); Rhizopus arrhizus [Murashima 2002]
- 6 (mutant enzyme DELTA1-90, hydrolysis of carbomethylcellulose with approximately 4 carboxymethyl groups per 10 anhydro-glucose units); Brassica napus [Molhoj 2001]
- 6 (reaction barley beta-glucan); Orpinomyces joyonii [Ye 2001]
- 6 (recombinant wild-type and mutant enzymes, assay at); Streptomyces sp. G12 [Cecchini 2018]
- 6 (whole enzyme); Streptomyces rochei [Irdani 1996]
- 6-6.5; Cytophaga hutchinsonii [Louime 2007]
- 6-6.5 (1,4-beta-glucanase I and II); Pisum sativum [MacLachlan 1988]
- 6-6.5 (substrate: carboxymethyl cellulose); uncultured microorganism [Feng 2007]
- 6-7; Aspergillus niger, Melanocarpus albomyces, Pseudoalteromonas sp. [Akiba 1995, Miettinen-Oinonen 2004a, Zeng 2006]
- 6-7.5; Thermochaetoides thermophila [Raza 2009]
- 6-8 (EgGH45, measured in various buffers at pH 3-11 (McIlvaine, Tris-HCl, glycine-NaOH) at 60°C for 30 min); Phialophora sp. CGMCC 3328 [Zhao 2012]
- 6-8 (crude enzyme extract); Brevibacillus sp. [Liang 2009]
- 6.2; Thermomonospora curvata [Stutzenberger 1987]
- 6.2-7.5 (hydrolysis of carboxymethylcellulose, endoglucanase Z); Dickeya chrysanthemi [Robson 1989]
- 6.3; Dolabella auricularia [Anzai 1984]
- 6.4; Bursaphelenchus xylophilus, Pyrococcus horikoshii [Shibuya 2008, Datta 2010]
- 6.4 (hydrolysis of carboxymethylcellulose); Fibrobacter succinogenes [Forano 1994]
- 6.4 (isoform cellobiohydrolase II); Thermochaetoides thermophila [Ganju 1989]

References:
[Voragen 1988] Voragen, A.G.J.; Beldman, G.; Rombouts, F.M. Cellulases of a mutant strain of Trichoderma viride QM 9414 (1988), Methods Enzymol., 160, 243-251.
[Yazdi 1990] Yazdi, M.T.; Radford, A.; Keen, J.N.; Woodward, J.R. Cellulase production by Neurospora crassa: purification and characterization of cellulolytic enzymes (1990), Enzyme Microb. Technol., 12, 120-123.
[Forano 1994] Forano, E.; Broussolle, V.; Gaudet, G.; Bryant, J.A. Molecular cloning, expression, and characterization of a new endoglucanase gene from Fibrobacter succinogenes S85 (1994), Curr. Microbiol., 28, 7-14.
[Robson 1989] Robson, L.M.; Chambliss, G.H. Cellulases of bacterial origin (1989), Enzyme Microb. Technol., 11, 626-644.
[MacLachlan 1988] MacLachlan, G. beta-Glucanases from Pisum sativum (1988), Methods Enzymol., 160, 382-391.
[Fujino 1991] Fujino, T.; Ohmiya, K. Cloning of the celB gene encoding endo-1,4-beta-glucanase-2 from Clostridium josui in Escherichia coli and the properties of the translated product (1991), J. Ferment. Bioeng., 72, 422-425.
[Sprey 1992] Sprey, B.; Uelker, A. Isolation and properties of a low molecular mass endoglucanase from Trichoderma reesei (1992), FEMS Microbiol. Lett., 92, 253-258.
[Coughlan 1988b] Coughlan, M.P.; Moloney, A.P. Isolation of 1,4-beta-D-glucan 4-glucanohydrolase of Talaromyces emersonii (1988), Methods Enzymol., 160, 363-368.
[Beguin 1988] Beguin, P.; Joliff, G.; Juy, M.; Amit, A.G.; Millet, J.; Poljak, R.J.; Aubert, J.P. Crystalline endoglucanase D from Clostridium thermocellum overproduced in Escherichia coli (1988), Methods Enzymol., 160, 355-362.
[Ng 1988] Ng, T.K.; Zeikus, J.G. Endoglucanase from Clostridium thermocellum (1988), Methods Enzymol., 160, 351-355.
[Durbin 1988] Durbin, M.L.; Lewis, L.N. Cellulases in Phaseolus vulgaris (1988), Methods Enzymol., 160, 342-351.
[Goksoyr 1988] Goksoyr, J. Cellulases from Sporocytophaga myxococcoides (1988), Methods Enzymol., 160, 338-342.
[Aa 1994] Aa, K.; Flengsrud, R.; Lindahl, V.; Tronsmo, A. Characterization of production and enzyme properties of an endo-beta-1,4-glucanase from Bacillus subtilis CK-2 isolated from compost soil (1994), Antonie van Leeuwenhoek, 66, 319-326.
[Irdani 1996] Irdani, T.; Perito, B.; Mastromei, G. Characterization of a Streptomyces rochei endoglucanase (1996), Ann. N. Y. Acad. Sci., 782, 173-181.
[Sahasrabudhe 1987] Sahasrabudhe, N.A.; Lachke, A.H.; Ranjekar, P.K. Characterization of the purified multifunctional cellulase component of Penicillium funiculosum (1987), Biotechnol. Lett., 9, 881-886.
[Au 1987] Au, K.S.; Chan, K.Y. Purification and properties of the endo-1,4-beta-glucanase from Bacillus subtilis (1987), J. Gen. Microbiol., 133, 2155-2162.
[Joliff 1986] Joliff, G.; Beguin, P.; Juy, M.; Millet, J.; Ryter, A.; Poljak, R.; Aubert, J.P. Isolation, crystallization and properties of a new cellulase of Clostridium thermocellum overproduced in Escherichia coli (1986), Bio/Technology, 4, 896-900.
[Iyo 1996] Iyo, A.H.; Forsberg, C.W. Endoglucanase from Fibrobacter succinogenes S85 belongs to a class of enzymes characterized by a basic C-terminal domain (1996), Can. J. Microbiol., 42, 934-943.
[Bodenmann 1984] Bodenmann, J.; Heiniger, U.; Hohl, H.R. Extracellular enzymes of Phytophthora infestans: endo-cellulase, beta-glucosidases, and 1,3-beta-glucanases (1984), Can. J. Microbiol., 31, 75-82.
[Anzai 1984] Anzai, H.; Nisizawa, K.; Matsuda, K. Purification and characterization of a cellulase from Dolabella auricularia (1984), J. Biochem., 96, 1381-1390.
[Garg 1982] Garg, S.K.; Neelakantan, S. Studies on the properties of cellulase enzyme from Aspergillus terreus GN1 (1982), Biotechnol. Bioeng., 24, 737-742.
[Goksoyr 1980] Goksoyr, J.; Eriksen, J. Cellulases (1980), Econ. Microbiol., 5, 283-330.
[Busto 1998] Busto, M.D.; Ortega, N.; Perez-Mateos, M. Characterization of microbial endo-beta-glucanase immobilized in alginate beads (1998), Acta Biotechnol., 18, 189-200.
[Watanabe 1992] Watanabe, Y.; Moriyama, R.; Matsuda, T.; Shimizu, S.; Ohmiya, K. Purification and properties of the endo-1,4-beta-glucanase III from Ruminococcus albus (1992), J. Ferment. Bioeng., 73, 54-57.
[Malburg 1997] Malburg, S.R.C.; Malburg, L.M.; Liu, T.; Iyo, A.H.; Forsberg, C.W. Catalytic properties of the cellulose-binding endoglucanase F from Fibrobacter succinogenes S85 (1997), Appl. Environ. Microbiol., 63, 2449-2453.
[Sanwal 1999] Sanwal, S.G.G. Purification and characterization of a cellulase from Catharanthus roseus stems (1999), Phytochemistry, 52, 7-13.
[Akiba 1995] Akiba, S.; Kimura, Y.; Yamamoto, K.; Kumagai, H. Purification and characterization of a protease-resistant cellulase from Aspergillus niger (1995), J. Ferment. Bioeng., 79, 125-130.
[Watanabe 1997] Watanabe, H.; Nakamura, M.; Tokuda, G.; Yamaoka, I.; Scrivener, A.M.; Noda, H. Site of secretion and properties of endogenous endo-beta-1,4-glucanase components from Reticulitermes speratus (Kolbe), a Japanese subterranean termite (1997), Insect Biochem. Mol. Biol., 27, 305-313.
[Murashima 2002] Murashima, K.; Nishimura, T.; Nakamura, Y.; Koga, J.; Moriya, T.; Sumida, N.; Yaguchi, T.; Kono, T. Purification and characterization of new endo-1,4-beta-D-glucanases from Rhizopus oryzae (2002), Enzyme Microb. Technol., 30, 319-326.
[Miettinen-Oinonen 2004a] Miettinen-Oinonen, A.; Londesborough, J.; Joutsjoki, V.; Lantto, R.; Vehmaanpera, J. Three cellulases from Melanocarpus albomyces for textile treatment at neutral pH (2004), Enzyme Microb. Technol., 34, 332-341.
[Sugimura 2003] Sugimura, M.; Watanabe, H.; Lo, N.; Saito, H. Purification, characterization, cDNA cloning and nucleotide sequencing of a cellulase from the yellow-spotted longicorn beetle, Psacothea hilaris (2003), Eur. J. Biochem., 270, 3455-3460.
[Ye 2001] Ye, X.Y.; Ng, T.B.; Cheng, K.J. Purification and characterization of a cellulase from the ruminal fungus Orpinomyces joyonii cloned in Escherichia coli (2001), Int. J. Biochem. Cell Biol., 33, 87-94.
[Gaudin 2000] Gaudin, C.; Belaich, A.; Champ, S.; Belaich, J.P. CelE, a multidomain cellulase from Clostridium cellulolyticum: a key enzyme in the cellulosome? (2000), J. Bacteriol., 182, 1910-1915.
[Mawadza 2000] Mawadza, C.; Hatti-Kaul, R.; Zvauya, R.; Mattiasson, B. Purification and characterization of cellulases produced by two Bacillus strains (2000), J. Biotechnol., 83, 177-187.
[Molhoj 2001] Molhoj, M.; Ulvskov, P.; Dal Degan, F. Characterization of a functional soluble form of a Brassica napus membrane-anchored endo-1,4-beta-glucanase heterologously expressed in Pichia pastoris (2001), Plant Physiol., 127, 674-684.
[Li 2005] Li, Y.H.; Guo, R.; Yin, Q.Y.; Ding, M.; Zhang, S.L.; Xu, G.J.; Zhao, F.K. Purification and characterization of two endo-beta-1,4-glucanases from mollusca, Ampullaria crossean (2005), Acta Biochim. Biophys. Sin., 37, 702-708.
[Lima 2005] Lima, A.O.; Quecine, M.C.; Fungaro, M.H.; Andreote, F.D.; Maccheroni, W.; Araujo, W.L.; Silva-Filho, M.C.; Pizzirani-Kleiner, A.A.; Azevedo, J.L. Molecular characterization of a beta-1,4-endoglucanase from an endophytic Bacillus pumilus strain (2005), Appl. Microbiol. Biotechnol., 68, 57-65.
[Bukhtojarov 2004a] Bukhtojarov, F.E.; Ustinov, B.B.; Salanovich, T.N.; Antonov, A.I.; Gusakov, A.V.; Okunev, O.N.; Sinitsyn, A.P. Cellulase complex of the fungus Chrysosporium lucknowense: isolation and characterization of endoglucanases and cellobiohydrolases (2004), Biochemistry, 69, 542-551.
[Bukhtojarov 2004b] Bukhtojarov, F.E.; Ustinov, B.B.; Salanovich, T.N.; Antonov, A.I.; Gusakov, A.V.; Okunev, O.N.; Sinitsyn, A.P. Cellulase complex of the fungus Chrysosporium lucknowense: isolation and characterization of endoglucanases and cellobiohydrolases (2004), Biokhimiya, 69, 542-551.
[Rajoka 2004] Rajoka, M.I.; Ashraf, Y.; Khalid, A.M. Kinetic of improved production and carboxymethyl cellulose hydrolysis by an endo-glucanase from a derepressed mutant of Cellulomonas biazotea (2004), Biotechnol. Lett., 26, 1329-1333.
[Zeng 2006] Zeng, R.; Xiong, P.; Wen, J. Characterization and gene cloning of a cold-active cellulase from a deep-sea psychrotrophic bacterium Pseudoalteromonas sp. DY3 (2006), Extremophiles, 10, 79-82.
[Sandgren 2005] Sandgren, M.; Stahlberg, J.; Mitchinson, C. Structural and biochemical studies of GH family 12 cellulases: improved thermal stability, and ligand complexes (2005), Prog. Biophys. Mol. Biol., 89, 246-291.
[Louime 2007] Louime, C.; Abazinge, M.; Johnson, E.; Latinwo, L.; Ikediobi, C.; Clark, A.M. Molecular cloning and biochemical characterization of a family-9 endoglucanase with an unusual structure from the gliding bacteria Cytophaga hutchinsonii (2007), Appl. Biochem. Biotechnol., 141, 127-138.
[Arai 2006] Arai, T.; Kosugi, A.; Chan, H.; Koukiekolo, R.; Yukawa, H.; Inui, M.; Doi, R.H. Properties of cellulosomal family 9 cellulases from Clostridium cellulovorans (2006), Appl. Microbiol. Biotechnol., 71, 654-660.
[Feng 2007] Feng, Y.; Duan, C.J.; Pang, H.; Mo, X.C.; Wu, C.F.; Yu, Y.; Hu, Y.L.; Wei, J.; Tang, J.L.; Feng, J.X. Cloning and identification of novel cellulase genes from uncultured microorganisms in rabbit cecum and characterization of the expressed cellulases (2007), Appl. Microbiol. Biotechnol., 75, 319-328.
[Ogura 2006] Ogura, J.; Toyoda, A.; Kurosawa, T.; Chong, A.L.; Chohnan, S.; Masaki, T. Purification, characterization, and gene analysis of cellulase (Cel8A) from Lysobacter sp. IB-9374 (2006), Biosci. Biotechnol. Biochem., 70, 2420-2428.
[Wei 2006] Wei, Y.D.; Lee, K.S.; Gui, Z.Z.; Yoon, H.J.; Kim, I.; Zhang, G.Z.; Guo, X.; Sohn, H.D.; Jin, B.R. Molecular cloning, expression, and enzymatic activity of a novel endogenous cellulase from the mulberry longicorn beetle, Apriona germari (2006), Comp. Biochem. Physiol. B, 145B, 220-229.
[Wulff 2006] Wulff, N.A.; Carrer, H.; Pascholati, S.F. Expression and purification of cellulase Xf818 from Xylella fastidiosa in Escherichia coli (2006), Curr. Microbiol., 53, 198-203.
[Kang 2007a] Kang, H.J.; Uegaki, K.; Fukada, H.; Ishikawa, K. Improvement of the enzymatic activity of the hyperthermophilic cellulase from Pyrococcus horikoshii (2007), Extremophiles, 11, 251-256.
[Kang 2007b] Kang, H.J.; Ishikawa, K. Analysis of active center in hyperthermophilic cellulase from Pyrococcus horikoshii (2007), J. Microbiol. Biotechnol., 17, 1249-1253.
[Wonganu 2008] Wonganu, B.; Pootanakit, K.; Boonyapakron, K.; Champreda, V.; Tanapongpipat, S.; Eurwilaichitr, L. Cloning, expression and characterization of a thermotolerant endoglucanase from Syncephalastrum racemosum (BCC18080) in Pichia pastoris (2008), Protein Expr. Purif., 58, 78-86.
[Koga 2008] Koga, J.; Baba, Y.; Shimonaka, A.; Nishimura, T.; Hanamura, S.; Kono, T. Purification and characterization of a new family 45 endoglucanase, STCE1, from Staphylotrichum coccosporum and its overproduction in Humicola insolens (2008), Appl. Environ. Microbiol., 74, 4210-4217.
[Lin 2009] Lin, L.; Meng, X.; Liu, P.; Hong, Y.; Wu, G.; Huang, X.; Li, C.; Dong, J.; Xiao, L.; Liu, Z. Improved catalytic efficiency of endo-beta-1,4-glucanase from Bacillus subtilis BME-15 by directed evolution (2009), Appl. Microbiol. Biotechnol., 82, 671-679.
[Hilterhaus 2008] Hilterhaus, L.; Minow, B.; Mueller, J.; Berheide, M.; Quitmann, H.; Katzer, M.; Thum, O.; Antranikian, G.; Zeng, A.P.; Liese, A. Practical application of different enzymes immobilized on sepabeads (2008), Bioprocess Biosyst. Eng., 31, 163-171.
[Wang 2009a] Wang, Y.; Yuan, H.; Wang, J.; Yu, Z. Truncation of the cellulose binding domain improved thermal stability of endo-beta-1,4-glucanase from Bacillus subtilis JA18 (2009), Biores. Technol., 100, 345-349.
[Shibuya 2008] Shibuya, H.; Kikuchi, T. Purification and characterization of recombinant endoglucanases from the pine wood nematode Bursaphelenchus xylophilus (2008), Biosci. Biotechnol. Biochem., 72, 1325-1332.
[Li 2008a] Li, Y.; Wilson, D.B. Chitin binding by Thermobifida fusca cellulase catalytic domains (2008), Biotechnol. Bioeng., 100, 644-652.
[Zhang 2009] Zhang, D.; Lax, A.R.; Raina, A.K.; Bland, J.M. Differential cellulolytic activity of native-form and C-terminal tagged-form cellulase derived from coptotermes formosanus and expressed in E. coli (2009), Insect Biochem. Mol. Biol., 39, 516-522.
[Szijarto 2008] Szijarto, N.; Siika-Aho, M.; Tenkanen, M.; Alapuranen, M.; Vehmaanperae, J.; Reczey, K.; Viikari, L. Hydrolysis of amorphous and crystalline cellulose by heterologously produced cellulases of Melanocarpus albomyces (2008), J. Biotechnol., 136, 140-147.
[Allardyce 2008] Allardyce, B.J.; Linton, S.M. Purification and characterisation of endo-beta-1,4-glucanase and laminarinase enzymes from the gecarcinid land crab Gecarcoidea natalis and the aquatic crayfish Cherax destructor (2008), J. Exp. Biol., 211, 2275-2287.
[Bommarius 2008] Bommarius, A.S.; Katona, A.; Cheben, S.E.; Patel, A.S.; Ragauskas, A.J.; Knudson, K.; Pu, Y. Cellulase kinetics as a function of cellulose pretreatment (2008), Metab. Eng., 10, 370-381.
[Du 2010] Du, F.; Wolger, E.; Wallace, L.; Liu, A.; Kaper, T.; Kelemen, B. Determination of product inhibition of CBH1, CBH2, and EG1 using a novel cellulase activity assay (2010), Appl. Biochem. Biotechnol., 161, 313-317.
[Prasetyo 2010] Prasetyo, J.; Sumita, S.; Okuda, N.; Park, E.Y. Response of cellulase activity in pH-controlled cultures of the filamentous fungus Acremonium cellulolyticus (2010), Appl. Biochem. Biotechnol., 162, 52-61.
[Ni 2010] Ni, J.; Takehara, M.; Watanabe, H. Identification of activity related amino acid mutations of a GH9 termite cellulase (2010), Biores. Technol., 101, 6438-6446.
[Jones 2009] Jones, P.; Vasudevan, P. Cellulose hydrolysis by immobilized Trichoderma reesei cellulase (2009), Biotechnol. Lett., 32, 103-106.
[Begum 2009] Begum, F.; Absar, N.; Alam, M. Purification and characterization of extracellular cellulase from A. oryzae ITCC-4857.01 (2009), J. Appl. Sci. Res., 5, 1646-1651.
[Liang 2009] Liang, Y.; Yesuf, J.; Schmitt, S.; Bender, K.; Bozzola, J. Study of cellulases from a newly isolated thermophilic and cellulolytic Brevibacillus sp. strain JXL (2009), J. Ind. Microbiol. Biotechnol., 36, 961-970.
[Yang 2010] Yang, D.; Weng, H.; Wang, M.; Xu, W.; Li, Y.; Yang, H. Cloning and expression of a novel thermostable cellulase from newly isolated Bacillus subtilis strain I15 (2010), Mol. Biol. Rep., 37, 1923-1929.
[Colussi 2010] Colussi, F.; Textor, L.C.; Serpa, V.; Maeda, R.N.; Pereira, N.; Polikarpov, I. Purification, crystallization and preliminary crystallographic analysis of the catalytic domain of the extracellular cellulase CBHI from Trichoderma harzianum (2010), Acta Crystallogr. Sect. F, 66, 1041-1044.
[El-Sersy 2010] El-Sersy, N.; Abd-Elnaby, H.; Abou-Elela, G.; Ibrahim, H.; El-Toukhy, N. Optimization, economization and characterization of cellulase produced by marine Streptomyces ruber (2010), Afr. J. Biotechnol., 9, 6355-6364.
[Kim 2011a] Kim, H.W.; Ishikawa, K. Functional analysis of hyperthermophilic endocellulase from Pyrococcus horikoshii by crystallographic snapshots (2011), Biochem. J., 437, 223-230.
[Rastogi 2010] Rastogi, G.; Bhalla, A.; Adhikari, A.; Bischoff, K.M.; Hughes, S.R.; Christopher, L.P.; Sani, R.K. Characterization of thermostable cellulases produced by Bacillus and Geobacillus strains (2010), Biores. Technol., 101, 8798-8806.
[Bauer 1999] Bauer, M.W.; Driskill, L.E.; Callen, W.; Snead, M.A.; Mathur, E.J.; Kelly, R.M. An endoglucanase, EglA, from the hyperthermophilic archaeon Pyrococcus furiosus hydrolyzes beta-1,4 bonds in mixed-linkage (1-->3),(1-->4)-beta-D-glucans and cellulose (1999), J. Bacteriol., 181, 284-290.
[Ando 2002] Ando, S.; Ishida, H.; Kosugi, Y.; Ishikawa, K. Hyperthermostable endoglucanase from Pyrococcus horikoshii (2002), Appl. Environ. Microbiol., 68, 430-433.
[Ito 2009] Ito, A.; Okamura, T.A.; Uegaki, K.; Kim, H.W.; Ishikawa, K.; Nakamura, T.; Yamamoto, H.; Ueyama, N. Mass spectrometric analysis using ruthenium (II)-labeling for identification of glycosyl hydrolase product (2009), Biosci. Biotechnol. Biochem., 73, 428-430.
[Kim 2010a] Kim, H.W.; Ishikawa, K. Complete saccharification of cellulose at high temperature using endocellulase and beta-glucosidase from Pyrococcus sp. (2010), J. Microbiol. Biotechnol., 20, 889-892.
[Kupski 2014] Kupski, L.; Pagnussatt, F.A.; Buffon, J.G.; Furlong, E.B. Endoglucanase and total cellulase from newly isolated Rhizopus oryzae and Trichoderma reesei: production, characterization, and thermal stability (2014), Appl. Biochem. Biotechnol., 172, 458-468.
[Balsan 2012] Balsan, G.; Astolfi, V.; Benazzi, T.; Meireles, M.A.; Maugeri, F.; Di Luccio, M.; Dal Pra, V.; Mossi, A.J.; Treichel, H.; Mazutti, M.A. Characterization of a commercial cellulase for hydrolysis of agroindustrial substrates (2012), Bioprocess Biosyst. Eng., 35, 1229-1237.
[Tsuji 2012] Tsuji, A.; Sato, S.; Kondo, A.; Tominaga, K.; Yuasa, K. Purification and characterization of cellulase from North Pacific krill (Euphausia pacifica). Analysis of cleavage specificity of the enzyme (2012), Comp. Biochem. Physiol. B, 163, 324-333.
[Balasubramanian 2014] Balasubramanian, N.; Simoes, N. Bacillus pumilus S124A carboxymethyl cellulase; a thermo stable enzyme with a wide substrate spectrum utility (2014), Int. J. Biol. Macromol., 67, 132-139.
[Kishishita 2015] Kishishita, S.; Fujii, T.; Ishikawa, K. Heterologous expression of hyperthermophilic cellulases of archaea Pyrococcus sp. by fungus Talaromyces cellulolyticus (2015), J. Ind. Microbiol. Biotechnol., 42, 137-141.
[Asha 2012] Asha, B.M.; Revathi, M.; Yadav, A.; Sakthivel, N. Purification and characterization of a thermophilic cellulase from a novel cellulolytic strain, Paenibacillus barcinonensis (2012), J. Microbiol. Biotechnol., 22, 1501-1509.
[Dipasquale 2014] Dipasquale, L.; Romano, I.; Picariello, G.; Calandrelli, V.; Lama, L. Characterization of a native cellulase activity from an anaerobic thermophilic hydrogen-producing bacterium Thermosipho sp. strain 3 (2014), Ann. Microbiol., 64, 1493-1503.
[Kim 2016a] Kim, S.C.; Kang, S.H.; Choi, E.Y.; Hong, Y.H.; Bok, J.D.; Kim, J.Y.; Lee, S.S.; Choi, Y.J.; Choi, I.S.; Cho, K.K. Cloning and characterization of an endoglucanase gene from Actinomyces sp. Korean Native Goat 40 (2016), Asian-Australas. J. Anim. Sci., 29, 126-133.
[Leis 2015] Leis, B.; Heinze, S.; Angelov, A.; Pham, V.T.; Thuermer, A.; Jebbar, M.; Golyshin, P.N.; Streit, W.R.; Daniel, R.; Liebl, W. Functional screening of hydrolytic activities reveals an extremely thermostable cellulase from a deep-sea archaeon (2015), Front. Bioeng. Biotechnol., 3, 95.
[Ma 2015] Ma, Z.; Tang, J.; Lan, X.; Wen, H.; Chen, Q.; Li, T.; Xu, J.; Li, C.; Zhou, Z. Isolation of a thermostable alkaline cellulase-producing bacterium strain from a garbage dump (2015), Int. J. Agric. Biol., 17, 625-630.
[Kadowaki 2015] Kadowaki, M.A.; Camilo, C.M.; Muniz, A.B.; Polikarpov, I. Functional characterization and low-resolution structure of an endoglucanase Cel45A from the filamentous fungus Neurospora crassa OR74A: thermostable enzyme with high activity toward lichenan and beta-glucan (2015), Mol. Biotechnol., 57, 574-588.
[Woo 2014] Woo, M.H.; Chang, Y.H.; Lee, H.S.; Pak, P.J.; Kim, J.S.; Chung, N. First thermostable endo-beta-1,4-glucanase from newly isolated Xanthomonas sp. EC102 (2014), Protein J., 33, 110-117.
[van den Brink 2013] van den Brink, J.; van Muiswinkel, G.C.; Theelen, B.; Hinz, S.W.; de Vries, R.P. Efficient plant biomass degradation by thermophilic fungus Myceliophthora heterothallica (2013), Appl. Environ. Microbiol., 79, 1316-1324.
[Moloney 1985] Moloney, A. P.; McCrae, S. I.; Wood, T. M.; Coughlan, M. P. Isolation and characterization of 1,4-beta-D-glucan glucanohydrolases of Talaromyces emersonii (1985), Biochem. J., 225, 365-374.
[Shrestha 2015] Shrestha, P.; Ibanez, A.B.; Bauer, S.; Glassman, S.I.; Szaro, T.M.; Bruns, T.D.; Taylor, J,W. Fungi isolated from Miscanthus and sugarcane: biomass conversion, fungal enzymes, and hydrolysis of plant cell wall polymers (2015), Biotechnol. Biofuels, 8, 38.
[Ganju 1990] Ganju, R. K.; S. K. Murthy; P. J., Vithayathil Purification and functional characteristics of an endocellulase from Chaetomium thermophile var. coprophile (1990), Carbohydr. Res., 197, 245-255.
[Zhao 2012] Zhao, J.; Shi, P.; Li, Z.; Yang, P.; Luo, H., Bai, Y., Wang, Y.; Yao, B. Two neutral thermostable cellulases from Phialophora sp. G5 act synergistically in the hydrolysis of filter paper (2012), Bioresour. Technol., 121, 404-410.
[Raza 2009] Raza, M.; Shafiq-Ur-Rehma, S. Production and characterization of endo-beta-1,4-glucanase from thermophilic fungus (2009), Afr. J. Biotechnol., 8, 3297-3302 .
[Hayashida 1980] Hayashida, S.; Yoshioka, H. Production and purification of thermostable cellulases from Humicola insolens YH-8 (1980), Agric. Biol. Chem., 44, 1721-1728 .
[Meleiro 2017] Meleiro, L.; Carli, S.; Fonseca-Maldonado, R.; da Silva Torricillas, M.; Zimbardi, A.; Ward, R.; Jorge, J.; Furriel, R. Overexpression of a cellobiose-glucose-halotolerant endoglucanase from Scytalidium thermophilum (2017), Appl. Biochem. Biotechnol., 185, 316-333.
[Shepherd 1981] Shepherd, M.G.; Tong, C.C.; Cole, A.L. Substrate specificity and mode of action of the cellulases from the thermophilic fungus Thermoascus aurantiacus (1981), Biochem. J., 193, 67-74 .
[Ganju 1989] Ganju, R.K.; Murthy, S.K.; Vithayathil, P.J. Purification and characterization of two cellobiohydrolases from Chaetomium thermophile var. coprophile (1989), Biochim. Biophys. Acta, 993, 266-274 .
[Arifoglu 2000] Arifoglu, N.; Oegel, Z.B. Avicel-adsorbable endoglucanase production by the thermophilic fungus Scytalidium thermophilum type culture Torula thermophila (2000), Enzyme Microb. Technol., 27, 560-569 .
[Miettinen-Oinonen 2004b] Miettinen-Oinonen, A.; Londesborough, J.; Joutsjoki, V.; Lantto, R.; Vehmaanpera, J. Three cellulases from Melanocarpus albomyces for textile treatment at neutral pH (2004), Enzyme Microb. Technol., 34, 332-341 .
[de Cassia Pereira 2015] de Cassia Pereira, J.; Paganini Marques, N.; Rodrigues, A.; Brito de Oliveira, T.; Boscolo, M.; da Silva, R.; Gomes, E.; Bocchini Martins, D.A. Thermophilic fungi as new sources for production of cellulases and xylanases with potential use in sugarcane bagasse saccharification (2015), J. Appl. Microbiol., 118, 928-939 .
[Stutzenberger 1987] Stutzenberger, F. pH-dependent adsorption of cellulases to protein-extracted lucerne fibres (1987), Lett. Appl. Microbiol., 4, 47-50 .
[Saraihom 2016] Saraihom, S.; Kobayashi, D.; Lotrakul, P.; Prasongsuk, S.; Eveleigh, D.; Punnapayak, H. First report of a tropical Lysobacter enzymogenes producing bifunctional endoglucanase activity towards carboxymethylcellulose and chitosan (2016), Ann. Microbiol., 66, 907-919 .
[Kim 2011b] Kim, H.; Ishikawa, K. Functional analysis of hyperthermophilic endocellulase from Pyrococcus horikoshii by crystallographic snapshots (2011), Biochem. J., 437, 223-230 .
[Loc 2016] Loc, N.; Ngoc, L.; Quang, H.; Huy, N.; Luong, N. Cloning and expression of two genes coding endo-beta-1,4-glucanases from Trichoderma asperellum PQ34 in Pichia pastoris (2016), Chem. Papers, 70, 284-293 .
[Fusco 2018] Fusco, F.A.; Ronca, R.; Fiorentino, G.; Pedone, E.; Contursi, P.; Bartolucci, S.; Limauro, D. Biochemical characterization of a thermostable endomannanase/endoglucanase from Dictyoglomus turgidum (2018), Extremophiles, 22, 131-140 .
[Datta 2010] Datta, S.; Holmes, B.; Park, J.; Chen, Z.; Dibble, D.; Hadi, M.; Blanch, H.; Simmons, B.; Sapra, R. Ionic liquid tolerant hyperthermophilic cellulases for biomass pretreatment and hydrolysis (2010), Green Chem., 12, 338-345 .
[Chahed 2018] Chahed, H.; Boumaiza, M.; Ezzine, A.; Marzouki, M.N. Heterologous expression and biochemical characterization of a novel thermostable Sclerotinia sclerotiorum GH45 endoglucanase in Pichia pastoris (2018), Int. J. Biol. Macromol., 106, 629-635 .
[Lee 2018] Lee, J.P.; Kim, Y.A.; Kim, S.K.; Kim, H. Characterization of a multimodular endo-beta-1,4-glucanase (Cel9K) from Paenibacillus sp. X4 with a potential additive for saccharification (2018), J. Microbiol. Biotechnol., 28, 588-596 .
[Ji 2017] Ji, R.; Ye, W.; Chen, H.; Zeng, J.; Li, H.; Yu, H.; Li, J.; Lou, Y. A salivary endo-beta-1,4-glucanase acts as an effector that enables the brown planthopper to feed on rice (2017), Plant Physiol., 173, 1920-1932 .
[Ul Haq 2015] Ul Haq, I.; Muneer, B.; Hussain, Z.; Khan, M.; Afzal, S.; Majeed, S.; Akram, F.; Akmal, S. Thermodynamic and saccharification analysis of cloned GH12 endo-1,4-beta-glucanase from Thermotoga petrophila in a mesophilic host (2015), Protein Pept. Lett., 22, 785-794 .
[Cecchini 2018] Cecchini, D.A.; Pepe, O.; Pennacchio, A.; Fagnano, M.; Faraco, V. Directed evolution of the bacterial endo-beta-1,4-glucanase from Streptomyces sp. G12 towards improved catalysts for lignocellulose conversion (2018), AMB Express, 8, 74 .
[Zheng 2018] Zheng, F.; Vermaas, J.; Zheng, J.; Wang, Y.; Tu, T.; Wang, X.; Xie, X.; Yao, B.; Beckham, G.; Luo, H. Activity and thermostability of GH5 endoglucanase chimeras from mesophilic and thermophilic parents (2018), Appl. Environ. Microbiol., 85, e02079-18 .
[Suleiman 2019] Suleiman, M.; Schroeder, C.; Klippel, B.; Schaefers, C.; Krueger, A.; Antranikian, G. Extremely thermoactive archaeal endoglucanase from a shallow marine hydrothermal vent from Vulcano Island (2019), Appl. Microbiol. Biotechnol., 103, 1267-1274 .
[Saxena 2018] Saxena, H.; Hsu, B.; de Asis, M.; Zierke, M.; Sim, L.; Withers, S.G.; Wakarchuk, W. Characterization of a thermostable endoglucanase from Cellulomonas fimi ATCC484 (2018), Biochem. Cell Biol., 96, 68-76 .
[Nath 2019] Nath, P.; Dhillon, A.; Kumar, K.; Sharma, K.; Jamaldheen, S.B.; Moholkar, V.S.; Goyal, A. Development of bi-functional chimeric enzyme (CtGH1-L1-CtGH5-F194A) from endoglucanase (CtGH5) mutant F194A and ?-1,4-glucosidase (CtGH1) from Clostridium thermocellum with enhanced activity and structural integrity (2019), Biores. Technol., 282, 494-501 .
[Daas 2018] Daas, M.J.A.; Nijsse, B.; van de Weijer, A.H.P.; Groenendaal, B.W.A.J.; Janssen, F.; van der Oost, J.; van Kranenburg, R. Engineering Geobacillus thermodenitrificans to introduce cellulolytic activity; expression of native and heterologous cellulase genes (2018), BMC Biotechnol., 18, 42 .
[Li 2018a] Li, Z.; Pei, X.; Zhang, Z.; Wei, Y.; Song, Y.; Chen, L.; Liu, S.; Zhang, S.H. The unique GH5 cellulase member in the extreme halotolerant fungus Aspergillus glaucus CCHA is an endoglucanase with multiple tolerance to salt, alkali and heat prospects for straw degradation applications (2018), Extremophiles, 22, 675-685 .
[Basit 2018] Basit, A.; Liu, J.; Miao, T.; Zheng, F.; Rahim, K.; Lou, H.; Jiang, W. Characterization of two endo-beta-1, 4-xylanases from Myceliophthora thermophila and their saccharification efficiencies, synergistic with commercial cellulase (2018), Front. Microbiol., 9, 233 .
[Hua 2018] Hua, C.; Li, W.; Han, W.; Wang, Q.; Bi, P.; Han, C.; Zhu, L. Characterization of a novel thermostable GH7 endoglucanase from Chaetomium thermophilum capable of xylan hydrolysis (2018), Int. J. Biol. Macromol., 117, 342-349 .
[Jensen 2018] Jensen, M.S.; Fredriksen, L.; MacKenzie, A.K.; Pope, P.B.; Leiros, I.; Chylenski, P.; Williamson, A.K.; Christopeit, T.; Ostby, H.; Vaaje-Kolstad, G.; Eijsink, V.G.H. Discovery and characterization of a thermostable two-domain GH6 endoglucanase from a compost metagenome (2018), PLoS ONE, 13, e0197862 .
[Mohammad 2019] Mohammad, S.F.; Feng, Y.; Yang, G. Optimization of cell culture and cell disruption processes to enhance the production of thermophilic cellulase FnCel5A in E.coli using response surface methodology (2019), PLoS ONE, 14, e0210595 .
[Pothula 2019] Pothula, R.; Shirley, D.; Perera, O.P.; Klingeman, W.E.; Oppert, C.; Abdelgaffar, H.M.Y.; Johnson, B.R.; Jurat-Fuentes, J.L. The digestive system in Zygentoma as an insect model for high cellulase activity (2019), PLoS ONE, 14, e0212505 .
[Li 2018c] Li, L.; Huang, C.; Zhao, F.; Deng, T.; Lin, Y.; Zheng, S.; Liang, S.; Han, S. Improved production and characterization of Volvariella volvacea endoglucanase 1 expressed in Pichia pastoris (2018), Protein Expr. Purif., 152, 107-113 .
[Schroeder 2018] Schroeder, C.; Burkhardt, C.; Busch, P.; Schirrmacher, G.; Claren, J.; Antranikian, G. Characterization of a theme C glycoside hydrolase family 9 endo-beta-glucanase from a biogas reactor metagenome (2018), Protein J., 37, 454-460 .
[Zhao 2021] Zhao, X.; Liu, L.; Deng, Z.; Liu, S.; Yun, J.; Xiao, X.; Li, H. Screening, cloning, enzymatic properties of a novel thermostable cellulase enzyme, and its potential application on water hyacinth utilization (2021), Int. Microbiol., 24, 337-349.